Causal activity model. Organism: Mus musculus.

1. activity of Kcnj8 [mutant phenotype: PMID 30315808]
   occurs in: middle cerebral artery [PMID 30315808]
   is causally upstream of or within response to ischemia [mutant phenotype: PMID 30315808]
2. activity of Kcnj8 [mutant phenotype: PMID 30315808]
   occurs in: astrocyte [PMID 30315808]
   is causally upstream of or within gene expression [mutant phenotype: PMID 30315808]
3. activity of Kcnj8 [mutant phenotype: PMID 30315808]
   occurs in: brain [PMID 30315808]
   is causally upstream of or within response to endoplasmic reticulum stress [mutant phenotype: PMID 30315808]
4. activity of Kcnj8 [mutant phenotype: PMID 30315808]
   occurs in: astrocyte [PMID 30315808]
   is causally upstream of or within apoptotic process [mutant phenotype: PMID 30315808]
5. activity of Kcnj8 [mutant phenotype: PMID 30315808]
   is causally upstream of or within response to ischemia [mutant phenotype: PMID 30315808]
6. activity of Kcnj8 [mutant phenotype: PMID 30315808]
   is causally upstream of or within nervous system process [mutant phenotype: PMID 30315808]
7. activity of Kcnj8 [mutant phenotype: PMID 30315808]
   is causally upstream of or within reactive gliosis [mutant phenotype: PMID 30315808]
8. activity of Kcnj8 [mutant phenotype: PMID 30315808]
   is causally upstream of or within neuron apoptotic process [mutant phenotype: PMID 30315808]

Gene products: Kcnj8

Model: Kcnj8 mouse PMID:30315808